enos
Metabolism Regulation Maps. Organism: Homo sapiens.

Interactions:
1. CAV1:2xeNOS {myristoylated, palmytoylated} [PLASMA MEMBRANE] + 2xNOSTRIN [PLASMA MEMBRANE] => CAV1:2xeNOS {palmytoylated, myristoylated}:2xNOSTRIN [PLASMA MEMBRANE]
2. CAV1:2xeNOS {palmytoylated, myristoylated}:2xNOSTRIN [PLASMA MEMBRANE] + DNM2 [PLASMA MEMBRANE] => CAV1:2xeNOS {palmytoylated, myristoylated}:2xNOSTRIN:DNM2 [PLASMA MEMBRANE]
3. CAV1:2xeNOS {palmytoylated, myristoylated}:2xNOSTRIN:DNM2 [PLASMA MEMBRANE] + N-WASP [PLASMA MEMBRANE] => CAV1:2xeNOS {palmytoylated, myristoylated}:2xNOSTRIN:DNM2:N-WASP [PLASMA MEMBRANE]
4. CAV1:2xeNOS {myristoylated, palmytoylated} [PLASMA MEMBRANE] + CaM:Ca2+ [PLASMA MEMBRANE] => CAV1:CaM:Ca2+:2xeNOS {myristoylated, palmytoylated} [PLASMA MEMBRANE]
5. CAV1:CaM:Ca2+:2xeNOS {myristoylated, palmytoylated} [PLASMA MEMBRANE] + HSP90 [PLASMA MEMBRANE] => CaM:Ca2+:HSP90:CAV1:2xeNOS {palmytoylated, myristoylated} [PLASMA MEMBRANE]
6. CaM:Ca2+:HSP90:CAV1:2xeNOS {palmytoylated, myristoylated} [PLASMA MEMBRANE] => CaM:Ca2+:HSP90:2xeNOS {palmytoylated, myristoylated} [PLASMA MEMBRANE] + CAV1 [PLASMA MEMBRANE]
7. CaM:Ca2+:HSP90:2xeNOS {palmytoylated, myristoylated} [PLASMA MEMBRANE] + AKT1 {phosphorylated} [PLASMA MEMBRANE] => CaM:Ca2+:HSP90:AKT1 {phosphorylated}:2xeNOS {palmytoylated, myristoylated} [PLASMA MEMBRANE]
8. CaM:Ca2+:HSP90:AKT1 {phosphorylated}:2xeNOS {palmytoylated, myristoylated} [PLASMA MEMBRANE] + ATP [PLASMA MEMBRANE] => CaM:Ca2+:HSP90:AKT1 {phosphorylated}:2xeNOS {myristoylated, palmytoylated, phosphorylated} [PLASMA MEMBRANE] + ADP [PLASMA MEMBRANE]
9. CaM:Ca2+:HSP90:AKT1 {phosphorylated}:2xeNOS {myristoylated, palmytoylated, phosphorylated} [PLASMA MEMBRANE] + BH4 [CYTOSOL] => CaM:Ca2+:BH4:HSP90:AKT1 {phosphorylated}:2xeNOS {palmytoylated, phosphorylated, myristoylated} [PLASMA MEMBRANE]
10. CaM:Ca2+:BH4:HSP90:AKT1 {phosphorylated}:2xeNOS {palmytoylated, phosphorylated, myristoylated} [PLASMA MEMBRANE] + BH2 [CYTOSOL] => CaM:Ca2+:HSP90:AKT1 {phosphorylated}:2xeNOS {myristoylated, palmytoylated, phosphorylated}:BH2 [PLASMA MEMBRANE] + BH4 [CYTOSOL]
11. NADPH [CYTOSOL] + O2 [CYTOSOL] => NADP+ [CYTOSOL] + O2- [CYTOSOL] (catalysed by CaM:Ca2+:HSP90:AKT1 {phosphorylated}:2xeNOS {myristoylated, palmytoylated, phosphorylated}:BH2 [PLASMA MEMBRANE])
12. O2- [CYTOSOL] + NO [CYTOSOL] => peroxynitrite [CYTOSOL]
13. sepiapterin [CYTOSOL] + NADPH [CYTOSOL] + H+ [CYTOSOL] => BH2 [CYTOSOL] + NADP+ [CYTOSOL] (catalysed by 2xp-SPR [CYTOSOL])
14. 2xCYGB [CYTOSOL] + O2 [CYTOSOL] => O2:2xCYGB [CYTOSOL]
15. arginine [CYTOSOL] + O2 [CYTOSOL] + NADPH [CYTOSOL] => NO [CYTOSOL] + NADP+ [CYTOSOL] + citrulline [CYTOSOL] (inhibited by ADMA [CYTOSOL])
16. NO [CYTOSOL] + NADPH [CYTOSOL] + H+ [CYTOSOL] => NO3- [CYTOSOL] + NADP+ [CYTOSOL] (catalysed by O2:2xCYGB [CYTOSOL])
17. ADMA [CYTOSOL] + H2O [CYTOSOL] => citrulline [CYTOSOL] + DMA [CYTOSOL] (catalysed by DDAH2:DDAH1 [CYTOSOL])

Genes: CALM1, CALM2, CALM3, HSP90AA1, HSP90AB1, AKT1, NOS3, CAV1, NOSTRIN, DNM2, WASL, CYGB, DDAH2, DDAH1, SPR

Small molecules and drugs: Ca2+, BH4, BH2, O2, ATP, ADP, sepiapterin, NADPH, NADP+, H+, O2-, peroxynitrite, NO3-, DMA, H2O, ADMA, NO, citrulline, arginine